Cell migration elicited by chemotactic GPCRs via the GBG–P-REX1–Rac pathway is mainly mediated by Gi over Gq or G13 because of the tight control that GAq and GA13 subunits exert on GBG
Gβγ signaling to the chemotactic effector P-REX1 and mammalian cell migration is directly regulated by Gαq and Gα13 proteins. Rodolfo Daniel Cervantes-Villagrana, et al. J Biol Chem. 2019 Jan 11;294(2):531-546. PMC6333895, F6

Cell migration elicited by chemotactic GPCRs via the Gβγ–P-REX1–Rac pathway is mainly mediated by Gi over Gq or G13 because of the tight control that Gαq and Gα13 subunits exert on Gβγ. Based on our results, the model postulates that at the front of a migrating cell (left panel) Gi-coupled receptors release Gβγ to activate P-REX1/Rac and actin polymerization to move the cell forward, whereas Rho activating Gαq and Gα13 directly prevent Gβγ-dependent activation of Rac via P-REX1, contributing to explaining the general observation that chemotactic signaling transduced by GPCRs occurs via Gi. Because all heterotrimeric G proteins contain Gβγ, the lack of Rac activation by Gq and G13 is, according to our model, at least in part because of direct inhibition of Gβγ signaling by its Gαq and Gα13 counterparts. This model contributes to explaining why Gβγ signaling is preferentially linked to Gi-coupled receptors, which so far has been mainly attributed to higher abundance of Gi heterotrimers.

Automatic matches of the figure's words to Homo sapiens gene names (unchecked): LPA, CXCR4, RGS2, RAC1
